NEK9: pathway-derived functional interactions
Reactome functional interaction network. Organism: Homo sapiens.

NEK9 acts on [catalysis] AAAS, NDC1, NUP107, NUP133, NUP153, NUP155, NUP160, NUP188, NUP205, NUP210, NUP214, NUP35, NUP37, NUP42, NUP43, NUP50, NUP54, NUP58, NUP62, NUP85, NUP88, NUP93, NUP98, POM121, POM121C, RAE1, RANBP2, SEC13, SEH1L, TPR.
NEK9 is acted on by [catalysis] CCNB1, CCNB2, CDK1, PLK1.
NEK9 is acted on by [expression control] RAD21.
NEK9 is functionally linked, without direction, to [catalysis, inhibition] EML4.
NEK9 is functionally linked, without direction, to [same complex, shared input] NEK6.